Intracellular pathway associated with GHR activation in hepatocytes
The GH-IGF-SST system in hepatocellular carcinoma: biological and molecular pathogenetic mechanisms and therapeutic targets. Claudia Pivonello, et al. Infect Agent Cancer. 2014;9:27-27. PMC4164328, Figure 2

Intracellular pathway associated with GHR activation in hepatocytes. GH exerts its effect by binding to the extracellular domain of the GHR, where one molecule of GH binds two GHRs increasing the affinity of both receptors for two molecules of JAK2, which phosphorylate the GHR. GHR activation, in turn, triggers the activation of several signal transduction pathways, including STAT and PI3K through IRS. IRS and PI3K can activate nuclear transcription factors, including c-FOS and c-JUN, to induce cell proliferation and differentiation but also can increase glucose transport. GH-induced JAK2 activation phosphorilates STAT5 which translocates into the nucleus where binds to response elements in the regulatory regions of target genes including IGF1 and EGFR. The activation of adaptor protein SHC leads to the activation of MAPK involved in cell proliferation and growth.

Candidate Homo sapiens genes, from OCR of the figure and alias matching: GHR, JAK2, IGF1, EGFR
